microRNA: hsa-miR-195-5p
Species: Mus musculus
Database: miRTarBase
Content: experimentally tested microRNA to target interactions; genes are those of the organism named

Weak evidence from HITS-CLIP聽, PMID 24038734 (4):
Pdcd1 Npepps Dmpk Cask
